XB-ART-57158. DLG5 variants are associated with multiple congenital anomalies including ciliopathy phenotypes.. PMID: 32631816
Organism: Xenopus tropicalis
Type: Gene Ontology causal activity model

Activities:
1. activity of dlg5 [PMID 32631816]
   is causally upstream of or within kidney development [PMID 32631816]
2. activity of dlg5 [PMID 32631816]
   is causally upstream of or within brain development [PMID 32631816]

Gene products: dlg5